Left side:
- dopamine [dopaminium(1+)]: CHEBI:59905; formula C8H12NO2, charge 1; SMILES [NH3+]CCc1ccc(O)c(O)c1
- AH2 [hydrogen donor]: CHEBI:17499; formula H2R, charge 0; SMILES [H]*[H]
Right side:
- 3-tyramine [m-tyraminium]: CHEBI:144800; formula C8H12NO, charge 1; SMILES [NH3+]CCc1cccc(O)c1
- A [hydrogen acceptor]: CHEBI:13193; formula R, charge 0; SMILES *
- H2O [water]: CHEBI:15377; formula H2O, charge 0; SMILES O
Reaction SMILES (left to right): [NH3+]CCC1=CC=C(O)C(O)=C1.[H]*[H]>>[NH3+]CCC1=CC(O)=CC=C1.*.[H]O[H]
Status: approved, chemically balanced.

Enzymes curated in Swiss-Prot (1 proteins, 1 organisms):
- Eggerthella lenta (Eubacterium lentum): dadH, Dopamine dehydroxylase (A0A369NIV7; experimental; PMID:31196984)

Literature: PMID:31196984

These participants make up RHEA:61520: dopamine + AH2 = 3-tyramine + A + H2O
